C1b-C1x:S2a+*-*+O2x:C1c-C1y; O1a-O2x:*-C1x:C1c-C1y
KEGG reaction class RC01464 (atom-type changes at the reaction centre, the different atoms and the matched atoms)

[Substrate-product pairs]
* (R)-2-Hydroxypropyl-CoM / (2R)-1,2-Epoxypropane
* (S)-2-Hydroxypropyl-CoM / (S)-1,2-Epoxypropane
* Chloroethylene oxide / 2-Chloro-2-hydroxyethyl-CoM

[Reactions]
* (R)-2-Hydroxypropyl-CoM <=> (2R)-1,2-Epoxypropane + Coenzyme M (R05761)
* (S)-2-Hydroxypropyl-CoM <=> (S)-1,2-Epoxypropane + Coenzyme M (R05762)
* Chloroethylene oxide + Coenzyme M <=> 2-Chloro-2-hydroxyethyl-CoM (R11899)

[Pathways]
* Chloroalkane and chloroalkene degradation (rn00625)
* Microbial metabolism in diverse environments (rn01120)

[Orthologs]
* 2-hydroxypropyl-CoM lyase [EC:4.4.1.23] (K22363)
